A compound

[Properties]
* Formula: C10H10O2
* Exact mass: 162.0681
* Mol weight: 162.18

[Reactions]
* Naphthalene + Oxygen + NADH + H+ <=> this compound + NAD+ (R02968, EC 1.14.12.12)
* this compound + NAD+ <=> Naphthalene-1,2-diol + NADH + H+ (R04115, EC 1.3.1.29)

[Pathways]
* Naphthalene degradation (map00626)
* Metabolic pathways (map01100)
* Microbial metabolism in diverse environments (map01120)
* Degradation of aromatic compounds (map01220)

[Modules]
* Naphthalene degradation, naphthalene => salicylate (M00534)

The compound described above: cis-1,2-Dihydronaphthalene-1,2-diol
KEGG compound C04314
Also called: (1R,2S)-1,2-Dihydronaphthalene-1,2-diol

[Cross-references]
* PubChem: 6972
* PDB-CCD: NDH[PDBj]
* NIKKAJI: J89.614D
